Obesity-linked metabolic pathways susceptible to diet induced epigenetic perturbation
An assessment of molecular pathways of obesity susceptible to nutrient, toxicant and genetically induced epigenetic perturbation. Jing Xue, et al. J Nutr Biochem. ;30:1-13. PMC4808242, F1

Obesity-linked metabolic pathways susceptible to diet induced epigenetic perturbation. Hypothalamic proopiomelanocortin neurons control homeostatic eating by expressing appetite-inhibitory proopiomelanocortin. Obesogenic diet causes repression of proopiomelanocortin, which increases food intake. This is partially offset by acute proopiomelanocortin neuron plasticity change via upregulating ST8SIA4 as a feedback-loop. Adipose tissue secretes leptin to signal (indicated by pointed arrow) excessive energy storage in hypothalamus by upregulating proopiomelanocortin expression. Obesogenic diet causes blunted leptin response in proopiomelanocortin neurons and repressed leptin transcription in adipocyte. Meanwhile compulsive eating is promoted through diet-induced dysregulation of tyrosine hydroxylase, dopamine transporter and cyclin-dependent kinase inhibitor 1C in dopaminergic neurons in central reward circuitry, boosting desire for palatable food. Adipocyte differentiation as well as fat accumulation is perturbed by nutrition targeting CEBPA, PPARG and fatty acid synthase, causing excessive adiposity. Dietary components also influence energy expenditure, represented by regulating ornithine decarboxylase and spermidine-spermine N-acetyltransferase in fat and possibly liver through NNMT, which acts by inhibiting (indicated by flat-end arrow) the enrichment of H3K4 methylation at ornithine decarboxylase and spermidine-spermine N-acetyltransferase. WAT: white adipose tissue. Epigenetically regulated genes in each metabolic pathway are listed in bold and italics (POMC: proopiomelanocortin; ST8SIA4: ST8 alpha-N-acetyl-neuraminide alpha-2,8-sialyltransferase 4; TH: tyrosine hydroxylase; SLC6A3: dopamine transporter solute carrier family 6; CDKN1C: cyclin-dependent kinase inhibitor 1C; CEBPA: CCAAT/enhancer binding protein (C/EBP) alpha; PPARG: peroxisome proliferator-activated receptor gamma; LEP: leptin; FASN: fatty acid synthase; ODC: ornithine decarboxylase; SSAT: spermidine-spermine N-acetyltransferase). Epigenetic regulatory mechanisms are depicted for each pathway and include DNA methylation, histone marks and epigenetic regulatory genes (NNMT: Nicotinamide N-methyltransferase. SETDB1: SET domain bifurcated 1; SETD8: SET domain containing protein 8; MECP2: methyl CpG binding protein 2; MBD2: methyl-CpG binding domain protein 2; DNMT1/3A: DNA methyltransferase 1/3A; KAT8: lysine acetyltransferase 8).

Text mining of the figure suggests these Homo sapiens genes: DNMT3A, TH, SLC6A3, CDKN1C, POMC, ST8SIA4, MBD2, DNMT1, MECP2, LEP, NNMT, CEBPA, PPARG, FASN, SETDB1
